Chitin deacetylase 1 (CDA1, YLR307W, UniProt Q06702)

Organism: Saccharomyces cerevisiae S288C
EC: 3.5.1.41
Location: Cytoplasmic
General function: Involved in catalytic activity
Specific function: Hydrolyzes the N-acetamido groups of N-acetyl-D- glucosamine residues in chitin

Reactions:
chitin + water => Acetic acid + chitosan + hydron

Pathways:
Amino sugar and nucleotide sugar metabolism (PW002413); Amino sugar and nucleotide sugar metabolism (ec00520)

Metabolites:
Acetic acid; hydron; water

Gene Ontology:
Function: catalytic activity; hydrolase activity; hydrolase activity, acting on carbon-nitrogen (but not peptide) bonds
Process: metabolic process; primary metabolic process; carbohydrate metabolic process

References:
PMID 9169871, PMID 17322287, PMID 9133736